A KEGG ortholog group

## Functional classification
KEGG Orthology (KO) > Not Included in Pathway or Brite > Unclassified: metabolism > Energy metabolism

Name of this ortholog: energy-converting hydrogenase B subunit Q
KEGG ortholog K06862
Symbol: ehbQ

## Cross-references
COG: COG1707

## References
Thauer RK et al. Methanogenic archaea: ecologically relevant differences in energy conservation. Nat Rev Microbiol 6:579-91 (2008) doi:10.1038/nrmicro1931
Tersteegen A and Hedderich R. Methanobacterium thermoautotrophicum encodes two multisubunit membrane-bound [NiFe] hydrogenases. Transcription of the operons and sequence analysis of the deduced proteins. Eur J Biochem 264:930-43 (1999) doi:10.1046/j.1432-1327.1999.00692.x
Anderson I et al. Genomic characterization of methanomicrobiales reveals three classes of methanogens. PLoS One 4:e5797 (2009) doi:10.1371/journal.pone.0005797
